Protein arginine N-methyltransferase 7 (gene PRMT7, UniProt A6QQV6, BMDBP00406)

Organism: Bos taurus
Type: enzyme
EC: 2.1.1.321
General function: Involved in [myelin basic protein]-arginine N-methyltra
Specific function: Arginine methyltransferase that can both catalyze the formation of omega-N monomethylarginine (MMA) and symmetrical dimethylarginine (sDMA), with a preference for the formation of MMA. Specifically mediates the symmetrical dimethylation of arginine residues in the small nuclear ribonucleoproteins Sm D1 (SNRPD1) and Sm D3 (SNRPD3); such methylation being required for the assembly and biogenesis of snRNP core particles. Specifically mediates the symmetric dimethylation of histone H4 'Arg-3' to form H4R3me2s. Plays a role in gene imprinting by being recruited by CTCFL at the H19 imprinted control region (ICR) and methylating histone H4 to form H4R3me2s, possibly leading to recruit DNA methyltransferases at these sites. May also play a role in embryonic stem cell (ESC) pluripotency. Also able to mediate the arginine methylation of histone H2A and myelin basic protein (MBP) in vitro; the relevance of such results is however unclear in vivo.

Associated metabolites:
S-Adenosylhomocysteine; S-Adenosylmethionine